Proposed Amaryllidaceae alkaloid biosynthetic pathway
Developmental Regulation of the Expression of Amaryllidaceae Alkaloid Biosynthetic Genes in Narcissus papyraceus. Tarun Hotchandani, et al. Genes (Basel). 2019 Aug;10(8):594. PMC6723416, F1

Proposed Amaryllidaceae alkaloid biosynthetic pathway. Abbreviations of enzymes for which corresponding genes have been isolated from Amaryllidaceae plants are written in bold-black font, whereas those isolated from other plants are written in bold-grey font. Reactions in the grey-shaded area represent an alternative route for caffeic acid synthesis. Broken arrows represent more than one biochemical reaction. Abbreviations: PAL, phenylalanine ammonia lyase; C4H, cinnamate 4-hydroxylase (CYP73A1); 4CL, 4-coumarate CoA ligase; HCT, hydroxycinnamoyl transferase; C3H, coumarate 3-hydroxylase (CYP98A3); TYDC, tyrosine decarboxylase; NBS, norbelladine synthase; N4OMT, norbelladine 4′-O-methyltransferase; CYP96T1, cytochrome P450 monooxygenase 96T1; NorRed, noroxomaritidine reductase and Sh/Q, shikimate/quinate.
